Organism: Homo sapiens
Source: CORUM
Cell line: THP-1 cells
Purification: chromatin immunoprecipitation assay; electrophoretic mobility shift assay
Reference: PMID 17386941

Subunits (3):
- IRF8 (interferon regulatory factor 8): Interferon regulatory factor 8
- SPI1 (Spi-1 proto-oncogene): Transcription factor PU.1
- STAT1 (signal transducer and activator of transcription 1): Signal transducer and activator of transcription 1-alpha/beta

Complex: IRF8-SPI1-STAT1 complex
Phosphorylation of IRF8 in a pre-associated complex with SPI1 (PU.1) and non-phosphorylated STAT1 is critical for lipopolysaccharide induction of the IL1B gene.
Functions: nucleus; positive regulation of gene expression
